References for The Cph1 Holin (Cph1 Holin) Family (TC 1.E.16)

Martín, A.C., R. López, and P. García. (1998). Functional analysis of the two-gene lysis system of the pneumococcal phage Cp-1 in homologous and heterologous host cells. J. Bacteriol. 180: 210-217.